Curated chemical-gene interactions, Comparative Toxicogenomics Database
Organism: Cricetulus griseus

The compound affects the localization of protein:
- PRKCA, PRKCE (PMID 23285216)

The compound results in increased phosphorylation of protein:
- EIF4E (PMID 9545260)

The compound results in increased activity of protein:
- ODC1 (PMID 1846307)

Interactions in context:
- 2-(2-amino-3-methoxyphenyl)-4H-1-benzopyran-4-one inhibits the reaction [the compound results in increased phosphorylation of EIF4E protein] (PMID 9545260)
- 2-(2-amino-3-methoxyphenyl)-4H-1-benzopyran-4-one promotes the reaction [SB 203580 inhibits the reaction [the compound results in increased phosphorylation of EIF4E protein]] (PMID 9545260)
- SB 203580 inhibits the reaction [the compound results in increased phosphorylation of EIF4E protein] (PMID 9545260)
- SB 203580 promotes the reaction [2-(2-amino-3-methoxyphenyl)-4H-1-benzopyran-4-one inhibits the reaction [the compound results in increased phosphorylation of EIF4E protein]] (PMID 9545260)
- SOD1 protein inhibits the reaction [the compound results in increased activity of ODC1 protein] (PMID 1846307)
- Resveratrol analog inhibits the reaction [the compound affects the localization of PRKCA protein] (PMID 23285216)

Effects on cell and tissue processes:
- the compound results in increased cell population proliferation, in Epithelial Cells, Cells, Cultured (PMID 1846307)
- the compound promotes the reaction [arsenite results in increased micronucleus organization], in CHO Cells (PMID 9057100)

Compound: Tetradecanoylphorbol Acetate (MeSH D013755)
